SPN: innate immunity interactions
Curated in InnateDB. Organism: Homo sapiens.

- LGALS3 interacts with SPN (physical association). pull down, T cell, acute lymphoblastic leukemia cell line, PMID 16393961
- SPN interacts with LGALS1 (physical association). cross-linking study, dendritic cell, monocyte-derived dendritic cell, PMID 19635795; coimmunoprecipitation, T cell, acute lymphoblastic leukemia cell line, PMID 10490978; surface plasmon resonance, PMID 17015718; affinity chromatography technology, PMID 10490978
- SPN interacts with Siglec1 (physical association). pull down, epithelial cell, ovary cell line, PMID 11238599
- SPN physically interacts with CTNNB1 (physical interaction). coimmunoprecipitation, colonic cancer cell line, PMID 15003504